Pathway figure: HOTAIR role in breast cancer (BC) drug resistance mechanisms with details of the main molecular pathways involved
Paper: Long Non-Coding RNA HOTAIR in Breast Cancer Therapy. Monica Cantile, et al. Cancers (Basel). 2020 May;12(5):1197. PMC7281113, F1
Candidate Homo sapiens genes, from OCR of the figure and alias matching: CTNNB1, PTEN, BAD, CDH5, HOXD10, HOTAIR, TFF1
Candidate Mus musculus genes, from OCR of the figure and alias matching: Ctnnb1, Pten, Bad, Mir218, Cdh5, Hoxd10, Hotair, Myc, Tff1

Caption: Schematic representation of HOTAIR role in breast cancer (BC) drug resistance mechanisms with details of the main molecular pathways involved. In anti-HER2 treatment-resistant BC cells, the overexpression of HOTAIR leads to: (i) deregulation of HER2-related genes by upregulating the signal transduction pathway PI3K-Akt and downregulating the tumor suppressor gene PTEN with the consequent increase in proliferation, cell growth, and survival; (ii) inhibition of apoptosis by the downregulation of cyclin-dependent kinase inhibitor p27; (iii) induction of EMT by TGF-β, Snail and Vimentin upregulation, and decrease in E-cadherin expression. In endocrine therapy resistant BC cells, the overexpression of HOTAIR leads to the repression of ER and the activation of ER-responsive genes, such as GREB1, TFF1, and c-MYC, promoting cell proliferation. In BC radio-resistant cells, the overexpression of HOTAIR leads to: (i) promotion of cell growth and proliferation by upregulation of the PI3K-Akt pathway; (ii) blockage of apoptosis by downregulating the pro-apoptosis gene BAD and miR-218, normally involved in the repair of radiation-induced DNA damage; (iii) induction of metastatic spread by silencing of HOXD10, a metastasis suppressor gene. In chemo-resistant BC cells, the overexpression of HOTAIR leads to: (i) promotion of cell growth, differentiation, and proliferation by upregulating Cyclin D1, the PI3K-Akt pathway, and the wnt/β-catenin pathway; (ii) inhibition of apoptosis by downregulating cyclin-dependent kinase inhibitors p21 and p27, miR-34a and miR-216, both involved in promoting programmed cell death. The red arrows indicate the upregulated genes, the blue arrows the downregulated genes. HER2: human epidermal growth factor receptor 2, PI3K: Phosphoinositide 3-kinases, Akt: protein kinase B, PTEN: Phosphatase and tensin homolog, TGF-beta: Transforming growth factor beta 1, EMT: epithelial–mesenchymal transition, ER: Estrogen Receptor, GREB1: Growth Regulating Estrogen Receptor Binding 1, TFF1: Transcription Termination Factor 1, c-MYC: myelocytomatosis viral oncogene homolog, BAD: BCL2 antagonist of cell death, HOXD10: Homeobox D10.
